Organism: Bos taurus
Source: PhosphoSitePlus kinase-substrate dataset
Notation: residue and position, then seven residues on each side, with modifiable residues in lower case

Substrates (1):
- SYN1 (synapsin I): S551 PATRPPAsPsPQRQA (in vitro, human kinase); S605 AGPTRQAsQAGPMPR (in vitro, human kinase); S9 NYLRRRLsDSNFMAN in Synapsin_N (in vitro, human kinase)

Kinase: PAK2 (p21 (RAC1) activated kinase 2)
